Glycan: (Gal)3 (GlcNAc)5 (Man)3 (Neu5Ac)3
KEGG glycan G02927

[Properties]
- Mass: 2880.6
- Composition: (Gal)3 (GlcNAc)5 (Man)3 (Neu5Ac)3
